SRPRB
Organism: Homo sapiens

Complexes listed under this subunit:
1. signal recognition particle receptor complex: SRPRA, SRPRB [Compleat, ComplexPortal, hu.MAP, hu.MAP2; PMID 14755292, 10859309, 9679135; PDB:2fh5]